Organism: Pyrococcus horikoshii (strain ATCC 700860 / DSM 12428 / JCM 9974 / NBRC 100139 / OT-3)

Sub-pathway: XMP from IMP
Step 1 of 1: Inosine-5'-monophosphate dehydrogenase, gene guaB (PH0307), UniProt O58045, EC 1.1.1.205
  IMP + NAD(+) + H2O = XMP + NADH + H(+) [RHEA:11708]
  Cofactors: K(+)
  Regulation: Mycophenolic acid (MPA) is a non-competitive inhibitor that prevents formation of the closed enzyme conformation by binding to the same site as the amobile flap. In contrast, mizoribine monophosphate (MZP) is a competitive inhibitor that induces the closed conformation. MPA is a potent inhibitor of mammalian IMPDHs but a poor inhibitor of the bacterial enzymes. MZP is a more potent inhibitor of bacterial IMPDH.
  Evidence for the pathway: by sequence model

Pathway: XMP biosynthesis via de novo pathway (purine metabolism) in Pyrococcus horikoshii (strain ATCC 700860 / DSM 12428 / JCM 9974 / NBRC 100139 / OT-3).
